# ROS1
Organism: Homo sapiens

Complexes listed under this subunit:
- ROS1 x2 [PDB; PDB:7z5x, PDB:7z5w]